Impact of acetic acid/acetate on peripheral vasculature and the regulation of cardiovascular function
Acetic Acid: An Underestimated Metabolite in Ethanol-Induced Changes in Regulating Cardiovascular Function. Andrew D. Chapp, et al. Antioxidants (Basel). 2024 Feb;13(2). PMC10886048, F1

Impact of acetic acid/acetate on peripheral vasculature and the regulation of cardiovascular function. (A) Major metabolic pathway for ethanol metabolism (box in purple highlights potential chemoreceptor−stimulating pathways). Auto−oxidation (denoted [O]) of acetaldehyde, which can be increased by the presence of Fe3+ to form peracetic acid (peroxyacetic acid). Peracetic acid decomposes to acetic acid, generating hydrogen peroxide. (B) Acetate stimulates eNOS in the peripheral vasculature, which increases production of the powerful vasodilator, nitric oxide. (C) Schematic of the location of peripheral arterial baroreceptors and chemoreceptors, their innervation to the brainstem, and their relationship with neural control of autonomic function. Abbreviations: alcohol dehydrogenase (ADH), cytochrome P450 (CYP 450), aldehyde dehydrogenase (ALDH), endothelial nitric oxide synthase (eNOS), nitric oxide (NO), rostral ventrolateral medulla (RVLM), intermediolateral column (IML), sympathetic nerve activity (SNA)

Automatic matches of the figure's words to Homo sapiens gene names (unchecked): AVP, ADH1A, ADH1B, ADH1C, ADH4, ADH5, ADH6, ADH7, ADHFE1, ALDH1A1, ALDH1A2, ALDH1A3, ALDH2, ALDH3A1, ALDH3A2, ALDH3B1, ALDH5A1, ALDH7A1, ALDH9A1, NOS3, ENO4, SNAI1
